Danazol
organism not stated, Comparative Toxicogenomics Database, MeSH D003613

Danazol results in decreased expression of protein:
- LPA (PMID 8529771)

Danazol results in increased expression of protein:
- PLG (PMID 8529771)
